Reaction: alpha-D-ribose 1,2-cyclic phosphate 5-phosphate (MNXM13282) + H2O (WATER) = H(+) (MNXM1) + alpha-D-ribose 1,5-bisphosphate (MNXM740983)
Mass and charge balanced.
Compounds:
- alpha-D-ribose 1,2-cyclic phosphate 5-phosphate (MNXM13282; chebi:68687), C5H7O10P2, charge -3, SMILES O=P([O-])([O-])OC[C@H]1O[C@@H]2OP(=O)([O-])O[C@@H]2[C@@H]1O
- H2O (WATER; mnx:WATER), H2O, charge 0, SMILES [H]O[H]
- H(+) (MNXM1; mnx:PROTON), H, charge 1, SMILES [H+]
- alpha-D-ribose 1,5-bisphosphate (MNXM740983; chebi:68688), C5H8O11P2, charge -4, SMILES O=P([O-])([O-])OC[C@H]1O[C@H](OP(=O)([O-])[O-])[C@H](O)[C@@H]1O

The same reaction in each source database:
- KEGG: alpha-D-Ribose 1,2-cyclic phosphate 5-phosphate + H2O <=> D-Ribose 1,5-bisphosphate
- MetaCyc: 5-phospho-alpha-D-ribose 1,2-cyclic phosphate + H2O => H+ + alpha-D-ribose 1,5-bisphosphate
- Rhea: alpha-D-ribose 1,2-cyclic phosphate 5-phosphate + H2O = alpha-D-ribose 1,5-bisphosphate + H(+)
- ModelSEED: H2O + 5-phospho-alpha-D-ribosyl 1,2-cyclic phosphate = H+ + Ribose 1,5-bisphosphate

Names: 5-phospho-alpha-D-ribose 1,2-cyclic phosphate 2-phosphohydrolase (alpha-D-ribose 1,5-bisphosphate-forming); phosphoribosyl 1,2-cyclic phosphodiesterase; RXN0-6710.c; phosphoribosyl 1,2-cyclic phosphate phosphodiesterase
EC numbers: 3.1.4.55 (phosphoribosyl 1,2-cyclic phosphate phosphodiesterase)
Source identifiers: KEGG R10205, MetaCyc RXN0-6710, Rhea 34795, ModelSEED rxn26447
MetaNetX MNXR113569
